fadD23 (Long-chain-fatty-acid--AMP ligase FadD23, P9WQ47), Mycobacterium tuberculosis H37Rv
============================================================

Lipid metabolism enzyme curated in SwissLipids (SLP:000000984). Curated reactions: 2.

1. H+ + dodecanoate + ATP => dodecanoyl-AMP + diphosphate (RHEA:43713)
2. hexadecanoate + ATP + H+ => diphosphate + hexadecanoyl-AMP (RHEA:43709)